DCP2 (SGD:S000005062)
Organism: Saccharomyces cerevisiae S288C
Type: Gene Ontology causal activity model

Annotated activities:
- DCP2 has chromatin binding [direct assay: PMID 23706738]
- DCP2 has hydrolase activity [direct assay: PMID 12486012]
- DCP2 has mRNA binding [direct assay: PMID 11139489]
- DCP2 acts in positive regulation of transcription initiation by RNA polymerase II [mutant phenotype: PMID 23706738]
- DCP2 acts in deadenylation-independent decapping of nuclear-transcribed mRNA [mutant phenotype: PMID 15225544]
- DCP2 acts in cytoplasmic stress granule assembly [genetic interaction: PMID 20513766]
- DCP2 acts in deadenylation-dependent decapping of nuclear-transcribed mRNA [direct assay: PMID 10508173]
Other statements:
- DCP2 (located in P-body (existence overlaps cellular response to stress)) [direct assay: PMID 23509072]
- DCP2 (located in P-body) [direct assay: PMID 12730603]
- DCP2 (located in cytoplasm) [direct assay: PMID 23706738]
- DCP2 (located in cytoplasmic side of membrane) [direct assay: PMID 27146487]
- DCP2 (located in nucleus) [direct assay: PMID 23706738]
- DCP2 (part of RNA decapping complex) [direct assay: PMID 12554866]